Curated chemical-gene interactions, Comparative Toxicogenomics Database
Organism: Mus musculus castaneus

The compound affects the methylation of gene:
- H19 (PMID 25782373)

Compound: chlorpyrifos-methyl (MeSH C007031)
